EC 1.1.2.3: L-lactate dehydrogenase (cytochrome)

Other names: cytochrome b2; lactic acid dehydrogenase; L-lactate ferricytochrome c oxidoreductase
Class: Oxidoreductases (EC 1.-.-.-) > Acting on the CH-OH group of donors (EC 1.1.-.-) > With a cytochrome as acceptor (EC 1.1.2.-)
Reaction catalysed:
- (S)-lactate + 2 Fe(III)-[cytochrome c] = 2 Fe(II)-[cytochrome c] + pyruvate + 2 H(+)
Rhea reactions: (S)-lactate + 2 Fe(III)-[cytochrome c] = 2 Fe(II)-[cytochrome c] + pyruvate + 2 H(+) (RHEA:19909)
Cofactors recorded on its proteins: FMN (3), heme b (3)

Swiss-Prot proteins (3 in 3 organisms):
- Saccharomyces cerevisiae (strain ATCC 204508 / S288c) (Baker's yeast): CYB2 (P00175)
- Talaromyces stipitatus (strain ATCC 10500 / CBS 375.48 / QM 6759 / NRRL 1006) (Penicillium stipitatum): TSTA_043820 (B8MKR3)
- Wickerhamomyces anomalus (Yeast) (Hansenula anomala): CYB2 (P09437)
